A compound

[Properties]
* Formula: C8H18O
* Exact mass: 130.1358
* Mol weight: 130.23

[Classification]
* Lipids > FA  Fatty acyls > FA05 Fatty alcohols

Name of this compound: 3-Octanol
KEGG compound C17144

[Cross-references]
* CAS: 589-98-0
* PubChem: 96023596
* ChEBI: 80945
* LIPIDMAPS: LMFA05000568
* KNApSAcK: C00035495
* J-GLOBAL: J43.433G
